ICAM3: innate immunity interactions
Curated in InnateDB. Organism: Homo sapiens.

- Complex of 3 interactors (physical association). coimmunoprecipitation, lymphocyte, chronic myeloid leukemia cell line, PMID 11784723
- ICAM3 physically interacts with MSN (physical interaction). pull down, PMID 11784723; pull down, PMID 9298994; pull down, PMID 10733515